# ACOT11, acyl-CoA thioesterase 11 (Homo sapiens)

Lipid-related gene in the LIPID MAPS Proteome Database (LMP002212). Gene ID 26027. UniProt Q8WXI4.

Synonyms: BFIT; STARD14; THEA; THEM1
Alternate names: acyl-coenzyme A thioesterase 11; START domain containing 14; acyl-CoA thioester hydrolase 11; adipose-associated thioesterase; brown fat-inducible thioesterase; thioesterase, adipose associated; thioesterase superfamily member 1; StAR-related lipid transfer (START) domain containing 14
Map Location: 1p32.3
EC Number: 3.1.2.-
Summary: This gene encodes a member of the acyl-CoA thioesterase family which catalyse the conversion of activated fatty acids to the corresponding non-esterified fatty acid and coenzyme A. Expression of a mouse homolog in brown adipose tissue is induced by low temperatures and repressed by warm temperatures. Higher levels of expression of the mouse homolog has been found in obesity-resistant mice compared with obesity-prone mice, suggesting a role of acyl-CoA thioesterase 11 in obesity. Alternative splicing results in transcript variants. [provided by RefSeq, Nov 2010]
Function: Has acyl-CoA thioesterase activity towards medium (C12) and long-chain (C18) fatty acyl-CoA substrates.
Induction: By cold exposure and repressed by heat exposure.
Similarity: Contains 1 START domain. {ECO
Similarity: Contains 2 acyl coenzyme A hydrolase domains.
Subcellular Location: Cytoplasm.
Tissue Specificity: Isoform 1 is predominantly expressed in skeletal muscle, liver, testis, stomach, spleen, lung and brain. Isoform 2 is predominantly expressed in kidney, uterus, hibernoma and white adipose tissue.
GO function: acyl-CoA hydrolase activity (TAS); carboxylic ester hydrolase activity (IEA); lipid binding (IEA)
GO process: fatty acid metabolic process (NAS); intracellular signal transduction (NAS); response to cold (ISS); response to temperature stimulus (ISS)
GO component: cytoplasm (IC); extracellular vesicular exosome (IDA)
Domains: HotDog domain; START-like domain; START_lipid-bd_dom; Thioesterase superfamily